Reaction: 3'-Sialyllactose + Lactobionic acid <-> Lactose + Sialyllactobionic acid (SABIO-RK)
MetaNetX Reaction: MNXR131695

Trypanosoma cruzi: exo-alpha-sialidase (EC 3.2.1.18), Q26966. Source: Lactose derivatives are inhibitors of Trypanosoma cruzi trans-sialidase activity toward conventional substrates in vitro and in vivo (PMID 15070857).
  - 3'-Sialyllactose + Lactobionic acid => Sialyllactobionic acid + Lactose; tissue trypomastigote; rate law Michaelis-Menten; recombinant; pH 7, 25 °C; concentration(Lactobionic acid) 0 to 0.001 M, Km(Lactobionic acid) 0.00164 M, concentration(unknown compound) 0.002 mg/ml, concentration(3'-Sialyllactose) 0.001 M